MNXR164606: reaction in the MetaNetX namespace

Reaction: a 14alpha-methyl steroid + 2 a reduced ferredoxin [iron-sulfur] cluster + O2 = 2 an oxidized ferredoxin [iron-sulfur] cluster + a 14alpha-hydroxymethylsteroid + H2O
Not balanced or not checked.
Compounds:
- a 14alpha-methyl steroid (MNXM114609; chebi:138029), C20H33*, charge 0, SMILES [*]C1CC[C@@]2(C)C3CCC4CCCCC4(C)C3CCC12C
- a reduced ferredoxin [iron-sulfur] cluster (MNXM169; metacycM:Reduced-ferredoxins), Fe2S2*8, charge 1, SMILES [*][*][Fe+2]1([*][*])[S-2][Fe+3]([*][*])([*][*])[S-2]1
- O2 (MNXM735438; chebi:15379), O2, charge 0, SMILES O=O
- an oxidized ferredoxin [iron-sulfur] cluster (MNXM178; metacycM:Oxidized-ferredoxins), Fe2S2*8, charge 2, SMILES [*][*][Fe+3]1([*][*])[S-2][Fe+3]([*][*])([*][*])[S-2]1
- a 14alpha-hydroxymethylsteroid (MNXM743732; metacycM:14a-Hydroxymethylsteroids), C20H33O*, charge 0, SMILES [*]C1CC[C@@]2(CO)C3CCC4CCCCC4(C)C3CCC12C
- H2O (WATER; mnx:WATER), H2O, charge 0, SMILES [H]O[H]

The same reaction in each source database:
- MetaCyc RXN-20133: a 14alpha-methylsteroid + dioxygen + 2 a reduced ferredoxin [iron-sulfur] cluster + 2 H+ => a 14alpha-hydroxymethylsteroid + H2O + 2 an oxidized ferredoxin [iron-sulfur] cluster
